Pathway: siroheme biosynthesis
Organism: Neisseria meningitidis serogroup B (strain ATCC BAA-335 / MC58)

Class: Porphyrin-containing compound metabolism

Sub-pathway: precorrin-2 from uroporphyrinogen III
Step 1 of 1: Siroheme synthase, gene cysG (NMB1156), UniProt P95370, EC 2.1.1.107, 1.3.1.76, 4.99.1.4
  uroporphyrinogen III + 2 S-adenosyl-L-methionine = precorrin-2 + 2 S-adenosyl-L-homocysteine + H(+) [RHEA:32459]
  precorrin-2 + NAD(+) = sirohydrochlorin + NADH + 2 H(+) [RHEA:15613]
  siroheme + 2 H(+) = sirohydrochlorin + Fe(2+) [RHEA:24360]
  Function: Multifunctional enzyme that catalyzes the SAM-dependent methylations of uroporphyrinogen III at position C-2 and C-7 to form precorrin-2 via precorrin-1. Then it catalyzes the NAD-dependent ring dehydrogenation of precorrin-2 to yield sirohydrochlorin. Finally, it catalyzes the ferrochelation of sirohydrochlorin to yield siroheme.
  Evidence for the pathway: by sequence model

Sub-pathway: sirohydrochlorin from precorrin-2
Step 1 of 1: Siroheme synthase, gene cysG (NMB1156), UniProt P95370, EC 2.1.1.107, 1.3.1.76, 4.99.1.4
  uroporphyrinogen III + 2 S-adenosyl-L-methionine = precorrin-2 + 2 S-adenosyl-L-homocysteine + H(+) [RHEA:32459]
  precorrin-2 + NAD(+) = sirohydrochlorin + NADH + 2 H(+) [RHEA:15613]
  siroheme + 2 H(+) = sirohydrochlorin + Fe(2+) [RHEA:24360]
  Evidence for the pathway: by sequence model

Sub-pathway: siroheme from sirohydrochlorin
Step 1 of 1: Siroheme synthase, gene cysG (NMB1156), UniProt P95370, EC 2.1.1.107, 1.3.1.76, 4.99.1.4
  uroporphyrinogen III + 2 S-adenosyl-L-methionine = precorrin-2 + 2 S-adenosyl-L-homocysteine + H(+) [RHEA:32459]
  precorrin-2 + NAD(+) = sirohydrochlorin + NADH + 2 H(+) [RHEA:15613]
  siroheme + 2 H(+) = sirohydrochlorin + Fe(2+) [RHEA:24360]
  Evidence for the pathway: by sequence model
